galactosyl-glucosyl-inner core oligosaccharide lipid A (cpd15469) in ModelSEED biochemistry

formula C157H271N2O84P4, charge -11, mass 3655.0; SMILES CCCCCCCCCCCCCC(=O)O[C@H](CCCCCCCCCCC)CC(=O)O[C@@H]1[C@@H](NC(=O)C[C@@H](CCCCCCCCCCC)OC(=O)CCCCCCCCCCC)[C@H](OC[C@H]2O[C@H](OP(=O)([O-])[O-])[C@H](NC(=O)C[C@H](O)CCCCCCCCCCC)[C@@H](OC(=O)C[C@H](O)CCCCCCCCCCC)[C@@H]2O)O[C@H](CO[C@]2(C(=O)[O-])C[C@@H](O[C@]3(C(=O)[O-])C[C@@H](O[C@]4(C(=O)[O-])C[C@@H](O)[C@@H](O[C@@H]5O[C@@H](C)[C@H](O)[C@@H](O)[C@H]5O)[C@@H]([C@H](O)CO)O4)[C@@H](O)[C@@H]([C@H](O)CO)O3)[C@@H](O[C@H]3O[C@H]([C@H](O)CO)[C@@H](OP(=O)([O-])[O-])[C@H](O[C@@H]4O[C@H]([C@H](O)CO[C@H]5O[C@H]([C@@H](O)CO)[C@@H](O)[C@H](O)[C@@H]5O)[C@@H](OP(=O)([O-])[O-])[C@H](O[C@@H]5O[C@H](CO[C@@H]6O[C@H](CO)[C@H](O)[C@H](O)[C@H]6O)[C@@H](O)[C@H](O)[C@H]5O)[C@@H]4O)[C@@H]3O)[C@@H]([C@H](O)CO)O2)[C@H]1OP(=O)([O-])[O-]; InChIKey KHKIHAMHCBLKAG-JYIDRQHKSA-C

MetaCyc CPD0-2258; BiGG gagicolipa

Formed in:
- UDP-glucose + glucosyl-inner core oligosaccharide lipid A <=> UDP + H+ + galactosyl-glucosyl-inner core oligosaccharide lipid A (rxn08583)
Consumed in:
- UDP-glucose + galactosyl-glucosyl-inner core oligosaccharide lipid A <=> UDP + H+ + glucosyl-galactosyl-glucosyl-inner core oligosaccharide lipid A (rxn08619)